Compound: Ondansetron
KEGG compound C07325

Properties:
Formula: C18H19N3O
Exact mass: 293.1528
Mol weight: 293.36

Comment:
Same as: D00456

Cross-references:
CAS: 99614-02-5
PubChem: 9533
ChEBI: 7773
PDB-CCD: S87[PDBj]
NIKKAJI: J245.610I
